A synthetic oscillatory network of transcriptional regulators. (CellML model, repository combine-org/combine-notebooks)

Publication: PMID 10659856

This CellML version of the model has been checked PCEnv and the model runs to replicate the original published results as depicted in figure 1c of the paper. The units have been checked and are consistent.
ABSTRACT: Networks of interacting biomolecules carry out many essential functions in living cells, but the 'design principles' underlying the functioning of such intracellular networks remain poorly understood, despite intensive efforts including quantitative analysis of relatively simple systems. Here we present a complementary approach to this problem: the design and construction of a synthetic network to implement a particular function.
We used three transcriptional repressor systems that are not part of any natural biological clock to build an oscillating network, termed the repressilator, in Escherichia coli. The network periodically induces the synthesis of green fluorescent protein as a readout of its state in individual cells. The resulting oscillations, with typical periods of hours, are slower than the cell-division cycle, so the state of the oscillator has to be transmitted from generation to generation. This artificial clock displays noisy behaviour, possibly because of stochastic fluctuations of its components. Such 'rational network design' may lead both to the engineering of new cellular behaviours and to an improved understanding of naturally occurring networks.
The complete original paper reference is cited below:
A synthetic oscillatory network of transcriptional regulators, Michael B. Elowitz and Stanislas Leibler, 2000, Nature: International Weekly Journal of Science , 403, 335-338. (A PDF version of the article is available to subscribers on the journal website.) PubMed ID: 10659856

Component parameters
  values: n = 2, alpha_0 = 0.216, alpha = 216, beta = 0.2, K_m = 40, efficiency = 20, mRNA_halflife = 2 minute
  t_ave = mRNA_halflife / ln(2)
Component M_lacl
  values: M_lacl = 5
  d(M_lacl)/dtime = K_m / (efficiency * t_ave) * (alpha * K_m^n / (K_m^n + P_cl^n) + alpha_0) - M_lacl / t_ave
Component M_tetR
  values: M_tetR = 0
  d(M_tetR)/dtime = K_m / (efficiency * t_ave) * (alpha * K_m^n / (K_m^n + P_lacl^n) + alpha_0) - M_tetR / t_ave
Component M_cl
  values: M_cl = 15
  d(M_cl)/dtime = K_m / (efficiency * t_ave) * (alpha * K_m^n / (K_m^n + P_tetR^n) + alpha_0) - M_cl / t_ave
Component P_lacl
  values: P_lacl = 0
  d(P_lacl)/dtime = beta * (M_lacl * efficiency / t_ave - P_lacl / t_ave)
Component P_tetR
  values: P_tetR = 0
  d(P_tetR)/dtime = beta * (M_tetR * efficiency / t_ave - P_tetR / t_ave)
Component P_cl
  values: P_cl = 0
  d(P_cl)/dtime = beta * (M_cl * efficiency / t_ave - P_cl / t_ave)